Hibch (MGI:MGI:1923792)
GO-CAM causal activity model. Organism: Mus musculus.

Other statements:
- Hibch (located in mitochondrion) [high throughput direct assay: PMID 18614015]